RBP3
Organism: Homo sapiens
Protein name: Retinol-binding protein 3

Receptors in cell-cell communication lists:
1. NOTCH1 (Neurogenic locus notch homolog protein 1): listed by Baccin 2019 (via LIANA), CellTalkDB, LIANA consensus, LRdb, NicheNet v2, OmniPath ligrecextra, Ramilowski 2015, connectomeDB2020, iTALK; secreted ligand; literature supported; PMID 26198319, 32196115, 11511084